MNXR180670: alpha-Linolenoyl-CoA hydrolase (18:3(9Z,12Z,15Z))

Reaction: (9Z,12Z,15Z)-octadecatrienoyl-CoA (MNXM1104785) + H2O (WATER) = alpha-Linolenic acid, C18:3, n-3 (MNXM491356) + CoA (MNXM727276)
Not balanced or not checked.
Compounds:
- (9Z,12Z,15Z)-octadecatrienoyl-CoA (MNXM1104785; chebi:74034), C39H60N7O17P3S, charge -4, SMILES CC/C=C\C/C=C\C/C=C\CCCCCCCC(=O)SCCNC(=O)CCNC(=O)[C@H](O)C(C)(C)COP(=O)([O-])OP(=O)([O-])OC[C@H]1O[C@@H](N2C=NC3=C2N=CN=C3N)[C@H](O)[C@@H]1OP(=O)([O-])[O-]
- H2O (WATER; mnx:WATER), H2O, charge 0, SMILES [H]O[H]
- alpha-Linolenic acid, C18:3, n-3 (MNXM491356; seedM:cpd30350)
- CoA (MNXM727276; chebi:57287), C21H32N7O16P3S, charge -4, SMILES CC(C)(COP(=O)([O-])OP(=O)([O-])OC[C@H]1O[C@@H](N2C=NC3=C2N=CN=C3N)[C@H](O)[C@@H]1OP(=O)([O-])[O-])[C@@H](O)C(=O)NCCC(=O)NCCS

The same reaction in each source database:
- ModelSEED rxn34623 (alpha-Linolenoyl-CoA hydrolase (18:3(9Z,12Z,15Z)); R_FACOAE1839Z12Z15Z): H2O + alpha-Linolenoyl-CoA = CoA + H+ + alpha-Linolenic acid, C18:3, n-3
